MNXR129447: tripeptide aminopeptidase

Reaction: L-alanine (MNXM1105732) + L-alanyl-L-alanine (MNXM1364009) = Ala-Ala-Ala (MNXM729456) + H2O (WATER)
Mass and charge balanced.
Compounds:
- L-alanine (MNXM1105732; chebi:57972), C3H7NO2, charge 0, SMILES C[C@H]([NH3+])C(=O)[O-]
- L-alanyl-L-alanine (MNXM1364009; chebi:195181), C6H12N2O3, charge 0, SMILES C[C@H]([NH3+])C(=O)N[C@@H](C)C(=O)[O-]
- Ala-Ala-Ala (MNXM729456; chebi:73313), C9H17N3O4, charge 0, SMILES C[C@H](N)C(=O)N[C@@H](C)C(=O)N[C@@H](C)C(=O)O
- H2O (WATER; mnx:WATER), H2O, charge 0, SMILES [H]O[H]
EC numbers: 3.4.11.4 (tripeptide aminopeptidase)

The same reaction in each source database:
- SABIO-RK 10107: H2O + L-Alanyl-L-alanyl-L-alanine = L-Alanine + L-Alanyl-L-alanine
